MNXR199130: N,N-dimethylglycine:ferredoxin oxidoreductase (demethylating)

Reaction: formaldehyde + 2 a reduced ferredoxin [iron-sulfur] cluster + 2 H(+) + sarcosine = 2 an oxidized ferredoxin [iron-sulfur] cluster + N,N-dimethylglycine + H2O
Mass and charge balanced.
Compounds:
- formaldehyde (MNXM1364673; chebi:16842), CH2O, charge 0, SMILES [H]C([H])=O
- a reduced ferredoxin [iron-sulfur] cluster (MNXM169; metacycM:Reduced-ferredoxins), Fe2S2*8, charge 1, SMILES [*][*][Fe+2]1([*][*])[S-2][Fe+3]([*][*])([*][*])[S-2]1
- H(+) (MNXM1; mnx:PROTON), H, charge 1, SMILES [H+]
- sarcosine (MNXM300; chebi:57433), C3H7NO2, charge 0, SMILES C[NH2+]CC(=O)[O-]
- an oxidized ferredoxin [iron-sulfur] cluster (MNXM178; metacycM:Oxidized-ferredoxins), Fe2S2*8, charge 2, SMILES [*][*][Fe+3]1([*][*])[S-2][Fe+3]([*][*])([*][*])[S-2]1
- N,N-dimethylglycine (MNXM464; chebi:58251), C4H9NO2, charge 0, SMILES C[NH+](C)CC(=O)[O-]
- H2O (WATER; mnx:WATER), H2O, charge 0, SMILES [H]O[H]
EC numbers: 1.5.7.3 (N,N-dimethylglycine/sarcosine dehydrogenase (ferredoxin))

The same reaction in each source database:
- KEGG R13028 (N,N-dimethylglycine:ferredoxin oxidoreductase (demethylating)): N,N-Dimethylglycine + 2 Oxidized ferredoxin + H2O <=> Sarcosine + Formaldehyde + 2 Reduced ferredoxin + 2 H+
- MetaCyc RXN-22744: N,N-dimethylglycine + H2O + 2 an oxidized ferredoxin [iron-sulfur] cluster => sarcosine + formaldehyde + 2 a reduced ferredoxin [iron-sulfur] cluster + 2 H+
